A scheme for the role of ADD-1/SREBP-1c in insulin action
ADD-1 provides major new insight into the mechanism of insulin action. Jeffrey S. Flier, et al. Proc Natl Acad Sci U S A. 1999 Dec 7;96(25):14191-14192. PMC33942, F1

A scheme for the role of ADD-1/SREBP-1c in insulin action. Insulin signaling through insulin receptors on responsive cells induces, by an as yet uncertain pathway, increased transcription of the ADD-1/SREBP-1c gene. Insulin also may affect this protein by phosphorylation and by altering processing. ADD-1/SREBP-1c then acts on promoters in insulin target genes to increase (and possibly decrease in other cases) gene expression. ADD-1/SREBP-1c also may influence insulin action by affecting the function and/or expression of peroxisome proliferator-activated receptor-γ (PPARγ), which may then also influence insulin action.
